EC 3.2.1.1: alpha-amylase (BRENDA) (part 5 of 48)

Natural substrates and products (continued):
- starch + H2O -> fragments of starch; Bacillus licheniformis, Bacillus amyloliquefaciens, Homo sapiens, Lacticaseibacillus manihotivorans, Lacticaseibacillus manihotivorans LMG 18010, Bacillus sp. (in: Bacteria), Bacillus sp. (in: Bacteria) TS-23, Gracilibacillus dipsosauri, Gracilibacillus dipsosauri DD1, Tulipa gesneriana, Eleusine coracana, Bacillus sp. (in: Bacteria) ANT-6, Mus musculus [Khajeh 2001, Ramasubbu 2004, Aguilar 2000, Chang 2003, Deutch 2002, Ranwala 2000, Nirmala 2003, Burhan 2003, Tull 2001, Kato 2001]
- starch + H2O -> glucooligosaccharide (enzyme production is induced by 2% starch or solid CaCO3); Thermomonospora vulgaris [Kindle 1983]
- starch + H2O -> glucooligosaccharide (high enzyme production during stationary phase of growth, lack of catabolite repression); Saccharomycopsis fibuligera, Saccharomycopsis fibuligera ST 2 [Gogoi 1987]
- starch + H2O -> malto-oligosaccharides; Chaerophyllum bulbosum, Zabrotes subfasciatus, Hordeum vulgare, Geobacillus thermodenitrificans, Heterorhabditis bacteriophora, Bacillus subtilis, Bacillus cereus, Bacillus licheniformis, Bacillus amyloliquefaciens, Lactiplantibacillus plantarum, Geobacillus stearothermophilus, Pyrococcus furiosus, Rhodothermus marinus, Pyrococcus woesei, Thermotoga maritima, Lederbergia lentus, Thermoactinomyces vulgaris, Rhizopus sp., Thermomyces lanuginosus, Thermococcus litoralis, Thermothelomyces heterothallicus, Chloroflexus aurantiacus, Thermus filiformis, Mycothermus thermophilus, Lipomyces kononenkoae, Alicyclobacillus acidocaldarius, Dictyoglomus thermophilum, Thermococcus hydrothermalis, Desulfurococcus mucosus, Anoxybacillus flavithermus, Thermococcus profundus, Pyrodictium abyssi, Thermococcus fumicolans, Staphylothermus marinus, Lactobacillus amylovorus, Halothermothrix orenii, Thermococcus aggregans, Thermococcus celer, Thermococcus guaymasensis, Saitozyma flava, Bacillus amyloliquefaciens CICIM B2125, Oryza sativa [Geoffriau 2005, Pelegrini 2006, Juge 2006, Ezeji 2005, Mohamed 2004, Mitsuiki 2005, Demirkan 2005, Prakash 2010, Santa-Maria 2009, de Barros 2009, Liu 2010b, Kitajima 2009]
- starch + H2O -> malto-oligosaccharides (soluble starch); Bacillus subtilis, Bacillus subtilis DM-03, Vibrio sp., Triticum aestivum [Das 2004, Najafi 2005a, Zhang 2005]
- starch + H2O -> malto-oligosaccharides (the alpha-amylase from the resistant no-cost strain exhibits higher activity towards starch compared to the resistant cost strain); Sitophilus zeamais [Lopes 2010]
- starch + H2O -> maltohexaose + maltopentaose + maltotriose (product: major end products); Bacillus mojavensis [Hmidet 2010]
- starch + H2O -> maltooligosaccharides; Lactobacillus amylovorus, Bacillus amyloliquefaciens, Bacillus licheniformis, Homo sapiens, Sus scrofa, Pseudoalteromonas haloplanktis, Hordeum vulgare [Rodriguez Sanoja 2000, Fitter 2001, Rydberg 2002, D'Amico 2003, Wong 2002]
- starch + H2O -> maltooligosaccharides (synthesis of alpha-amylase not catabolite-repressed by glucose in strain KCC103, difference to other Bacillus species); Bacillus subtilis, Bacillus subtilis KCC103 [Cho 2007]
- starch + H2O -> maltose + ?; Bacillus sp. (in: Bacteria) [Yadav 2009]
- starch + H2O -> maltose + D-glucose; Bacillus subtilis, Bacillus subtilis AX20 [Najafi 2005b]
- starch + H2O -> maltose + maltotriose; Saitozyma flava [Wanderley 2004]
- starch + H2O -> maltose + maltotriose (potato starch; product: major products); Thermomyces lanuginosus [Petrova 2000]
- starch + H2O -> maltose + maltotriose + maltotetraose; Tribolium castaneum [Channale 2016]
- starch + H2O -> maltotriose + maltohexaose + maltoheptaose + maltose (soluble starch; product: first two are major products, maltohexose and maltose are intermediate products); Bacillus sp. (in: Bacteria) [Hagihara 2001]
- starch + H2O -> maltotriose + maltotetraose + maltopentaose; Mycothermus thermophilus [Aquino 2003a]
- sweet sorghum starch + H2O -> ? (62% activity compared to potato soluble starch); Geobacillus sp. [Dheeran 2010]
- tapioca root starch + H2O -> ? (88% activity compared to potato soluble starch); Geobacillus sp. [Dheeran 2010]

Substrates and products:
- BMA.2 is active on potato starch, wheat starch, corn starch, amylose, amylopectin, and maltoheptaose, highest activity on amylose; Bacillus mojavensis, Bacillus mojavensis A21 [Hmidet 2010]
- ScAmy43 does not hydrolyze native starches; Sclerotinia sclerotiorum [Ben Abdelmalek-Khedher 2008]
- a saccharifying enzyme; Bacillus sp. ALSHL3 [Homaei 2016]
- action pattern on maltooligosaccharides; Thermoactinomyces vulgaris [Sakano 1982]
- activity of Amy1 towards soluble starch, glycogen, amylopectin, amylose in descending order; Saitozyma flava [Galdino 2011]
- adsorption to and hydrolysis of raw starch from corn and potato, effect on isozymes, overview, isozyme RBLA is a liquifying alpha-amylase; Bacillus subtilis [Mitsuiki 2005]
- adsorption to and hydrolysis of raw starch from corn and potato, overview; Bacillus cereus, Bacillus licheniformis [Mitsuiki 2005]
- alpha-cyclodextrin, beta-cyclodextrin, gamma-cyclodextrin, and malto-beta-cyclodextrin are poor substrates. Thin layer chromatography and high performance anion exchange chromatography analysis of hydrolysis products from maltodextrins (G2-G5) by recombinant enzyme Rbamy5, overview. Maltose is not hydrolyzed; Ruminococcus bromii, Ruminococcus bromii ATCC 27255 [Jung 2019]
- applicability of recombinant chimeric mutant Ba-Gt-amy and wild-type amylase Ba-amy in raw starch hydrolysis, method evaluation; Bacillus acidicola [Parashar 2016]
- applicability of recombinant chimeric mutant Ba-Gt-amy in raw starch hydrolysis, method evaluation; Geobacillus thermoleovorans, Geobacillus thermoleovorans NP-54, Geobacillus thermoleovorans MTCC 4220 [Parashar 2016]
- chimeric enzyme engineered from two rice alpha-amylases isoenzymes, Amy1A and Amy3D. Amy1 shows high activity in soluble-starch hydrolysis and low activity in oligosaccharide degradation, while Amy3D shows low activity in soluble-starch hydrolysis and high activity in oligosaccharide degradation. The chimeric enzyme shows high activities in both soluble-starch hydrolysis and oligosaccharide degradation; Oryza sativa [Terashima 1996a]
- does not hydrolyze alpha- and beta-cyclodextrin; Bacillus sp. (in: Bacteria) [Asoodeh 2010]
- does not hydrolyze pullulan, cyclodextrins, sucrose; Pyrococcus furiosus [Dong 1997]
- enzyme TfAmy48 shows an endo-acting pattern. It has no activity with raw starch, alpha-cyclodextrin, and carboxymethyl cellulose; Tepidimonas fonticaldi, Tepidimonas fonticaldi HB23 [Allala 2019]
- hydrolysis of alpha-1,4-glucosidic linkages, glycogen and beta-cyclodextrin are poor substrates for AmyC, no activity with pullulan and maltose; Thermotoga maritima, Thermotoga maritima MSB8 / DSM 3109 / ATCC 43589 [Ballschmiter 2006]
- interaction analysis of human salivary alpha-amylase and Sorghum procyanidin tetramer, structure, overview; Homo sapiens [Zhao 2018]
- isozyme substrate specificity, no activity of all isozymes with pullulan, alpha-cyclodextrin, and beta-cyclodextrin, overview; Meretrix lusoria [Tsao 2004]
- maltooligosaccharide bind to the carbohydrate-binding domain, CBM58, of SusG. SusG is flexible in its carbohydrate selectivity because it binds to and degrades pullulan, amylopectin, and amylose. It shows low activity on alpha- and beta-cyclodextrins; Bacteroides thetaiotaomicron [Koropatkin 2010]
- maltose is not hydrolyzed by the alpha-amylase; Streptomyces gulbargensis, Streptomyces gulbargensis DAS 131 [Syed 2009]
- no activity detected using cassava starch as substrate for Amy I; Eisenia fetida [Ueda 2008]
- no activity towards maltohexaose, maltopentaose, and maltotetraose; Bacillus mojavensis, Bacillus mojavensis A21 [Hmidet 2010]
- no activity with alpha- and beta-cyclodextrins; Thermomyces dupontii, Thermomyces dupontii L18 [Wang 2019]
- no activity with maltodextrins of G2-G4; Lipomyces starkeyi [Kang 2004]
- no activity with pullulan; Pyrococcus woesei [Grzybowska 2004]
- no activity with pullulan and maltose; Aspergillus oryzae, Aspergillus oryzae IFO-30103 [Bhanja Dey 2015]
- no activity with pullulan and sucrose; Geobacillus sp. 4j [Jiang 2015]
- no hydrolysis of pullulan and cyclodextrin; Thermococcus onnurineus [Lim 2007]
- no hydrolytic activity is detected on alpha-cyclodextrin, beta-cyclodextrin, and pullulan; Halorubrum xinjiangense [Moshfegh 2013]
- no hydrolytic activity towards pullulan or dextran; Halalkalibacterium halodurans, Halalkalibacterium halodurans 38C-2-1 [Murakami 2007]
- no hydrolytic activity with alpha-cyclodextrin, beta-cyclodextrin or pullulan; Halorubrum xinjiangense [Moshfegh 2013]
- no substrates: granular starch or glycogen, maltose, maltotriose; uncultured organism [Vester 2015]
- recombinant Arthrobacter agilis alpha-amylase hydrolyzed starch, maltotetraose, and maltotriose, produces maltose as the major end product; Arthrobacter agilis, Arthrobacter agilis PAMC 27388 [Kim 2017]
- substrate preference in decreasing order: starch, amylopectin, maltose, amylose and glycogen; Mycothermus thermophilus [Aquino 2003b]
- substrate specificities of wild-type and mutant enzymes, oligosaccharide action patterns of mutant enzymes, overview, Tyr105 and Thr212 at outermost substrate binding subsites -6 and +4 control substrate specificity, oligosaccharide cleavage patterns, and multiple binding modes of alpha-amylase 1, modelling of oligosaccharide substrate docking at the substrate binding area; Hordeum vulgare [Bak-Jensen 2004]
- substrate specificity of the bifunctional enzyme, the enzyme hydrolyzes alpha-1,4-glucosidic linkages and alpha-1,6-glucosidic linkages, and performs transglycosylation reactions, overview; Thermoactinomyces vulgaris [Mizuno 2004]
- substrate specificity, hydrolytic pattern, PFTA is a bifunctional enzyme showing alpha-amylase as well as cyclodextrin-hydrolyzing activity, but no transglycosylation activity, overview; Pyrococcus furiosus [Yang 2004]
- substrate specificity, overview; Saccharomycopsis fibuligera, Saccharomycopsis fibuligera KZ, Geobacillus sp. K1C [Hostinova 2010, Sudan 2018]
- substrate specificity, overview. Reaction product analysis by anion exchange chromatography. The enzyme reaction products are in the range of glucose to maltotetraose, whereas maltooligosaccharides smaller than maltotetraose are partially hydrolyzed. Maltose is not degraded. Maltooligosaccharides larger than maltotetraose, such as maltoheptaose, cycloamylose, and amylose, are fully hydrolyzed. Relatively small cyclodextrins, such as alpha-cyclodextrin and beta-cyclodextrin, are not hydrolyzed by enzyme BiLA, although gamma-cyclodextrin is partially hydrolyzed. Macromolecules containing alpha-1,6 linkages, such as amylopectin, starch, and glycogen, are also partially hydrolyzed to maltooligosaccharides smaller than G4. Pullulan, a polysaccharide polymer consisting of maltotriose units, is not hydrolyzed; Bifidobacterium longum [Lee 2016]
- the enzyme Amy can hydrolyze typical substrates into glucose and maltose, substrate specificity, overview. Enzyme Amy broad substrate range and transglycosylation activity when compared with intracellular alpha-amylase AmyB. Amy exhibits transglycosylation activity when reacted with maltose and maltotriose; Paenibacillus sp. SSG-1 [Xu 2018]
- the enzyme can degrade both alpha-1,4 and alpha-1,6-linkages of alpha-glucan; Sulfolobus acidocaldarius, Sulfolobus acidocaldarius DSM 639 [Choi KH 2015]
- the enzyme has some glycosyl transferase activity; Alkalimonas amylolytica [Wang 2006]
- the enzyme hydrolyses alpha-1,4-glycosidic bonds and not alpha-1,6-linkages. It has no activity toward maltose, alpha-cyclodextrin, beta-cyclodextrin, panose, acarbose and dextran; Corallococcus sp. EGB [Zhou 2018]
- the enzyme is a maltohexaose-producing alpha-amylase; Klebsiella pneumoniae [Momma 2004]
- the enzyme is highly active on starch (highest activity) and high molecular weight maltodextrins (97.5% activity). The enzyme is inactive towards alpha-cyclodextrin and beta-cyclodextrin, and it does not display debranching activity on alpha-1,6-glycosidic linkages, showing no action towards pullulan; Haloterrigena turkmenica, Haloterrigena turkmenica ATCC 51198, Haloterrigena turkmenica NCIMB 13204, Haloterrigena turkmenica DSM 5511, Haloterrigena turkmenica VKM B-1734 [Santorelli 2016]
- the enzyme is highly efficient in removing starch stains from the cotton cloth; Laceyella sacchari, Laceyella sacchari TSI-2 [Shukla 2015]
- trace activity towards alpha-cyclodextrin, no hydrolysis of pullulan, no hydrolysis of maltose; Fusicoccum sp., Fusicoccum sp. BCC4124 [Champreda 2007]
- very weakly hydrolyzes pullulan to form panose or isopanose; Pyrococcus sp., Pyrococcus sp. KOD1 [Tachibana 1996]
- 2 starch + H2O -> 2 malto-oligosaccharides + maltose (hydrolysis of soluble starch, and degradation of raw starch granules of different source, overview); Bacillus amyloliquefaciens [Demirkan 2005]
- 2-chloro-4-nitrophenyl alpha-D-galactopyranosyl-(1-4)-alpha-D-galactopyranosyl-(1-4)-alpha-D-galactopyranoside + H2O -> 2-chloro-4-nitrophenol + alpha-D-galactopyranosyl-(1-4)-alpha-D-galactopyranosyl-(1-4)-alpha-D-galactopyranose (product: the increase of absorbance of 2-chloro-4-nitrophenol liberated by HSA is measured continuously at 400 nm); Homo sapiens [Gyemant 2009]
- 2-chloro-4-nitrophenyl alpha-D-maltoheptaoside + H2O -> 2-chloro-4-nitrophenol + alpha-D-maltoheptaose; Hordeum vulgare [Juge 2006]
- 2-chloro-4-nitrophenyl alpha-D-maltotrioside + H2O -> ?; Homo sapiens [Li 2005]
- 2-chloro-4-nitrophenyl alpha-maltotrioside + H2O -> ?; Homo sapiens [Maurus 2008]
- 2-chloro-4-nitrophenyl beta-D-glucopyranosyl-(1-4)-beta-D-glucopyranosyl-(1-4)-beta-D-glucopyranosyl-(1-4)-beta-D-glucopyranosyl-(1-4)-beta-D-glucopyranosyl-(1-4)-beta-D-glucopyranosyl-(1-4)-beta-D-glucopyranoside + H2O -> 2-chloro-4-nitrophenol + ? (pH 6.8, 30°C); Hordeum vulgare [Nielsen 2008]
- 2-chloro-4-nitrophenyl beta-D-maltoheptaoside + H2O -> 2-chloro-4-nitrophenol + beta-D-maltoheptaose; Hordeum vulgare [Bak-Jensen 2004]
- 2-chloro-4-nitrophenyl beta-D-maltoheptaoside + H2O -> ?; Hordeum vulgare [Juge 1998, Bozonnet 2007]
- 2-chloro-4-nitrophenyl-4-O-beta-D-galactopyranosyl-maltoside + H2O -> ?; Homo sapiens [Kandra 2005]
- 2-chloro-4-nitrophenyl-alpha-D-maltotrioside + H2O -> 2-chloro-4-nitrophenol + alpha-D-glucopyranosyl-(1-4)-alpha-D-glucopyranosyl-(1-4)-alpha-D-glucopyranose (commercial substrate for a flourescence-based assay, pH 7.0); Homo sapiens [Tarling 2008]

References:
[Gogoi 1987] Gogoi, B.K.; Bezbaruah, R.L.; Pillai, K.R.; Baruah, J.N. Production, purification and characterization of an alpha-amylase produced by Saccharomycopsis fibuligera (1987), J. Appl. Bacteriol., 63, 373-379.
[Sakano 1982] Sakano, Y.; Hiraiwa, S.i.; Fukushima, J.; Kobayashi, T. Enzymatic properties and action pattern of Thermoactinomyces vulgaris alpha-amylase (1982), Agric. Biol. Chem., 46, 1121-1129.
[Kindle 1983] Kindle, K.L. Characterization and production of thermostable alpha-amylase (1983), Appl. Biochem. Biotechnol., 8, 153-170.
[Terashima 1996a] Terashima, M.; Kawai, M.; Kumagai, M.H.; Rodriguez, R.L.; Katoh, S. Characteristics of a chimeric enzyme engineered from two rice alpha-amylase isozymes (1996), Appl. Microbiol. Biotechnol., 45, 607-611.
[Juge 1998] Juge, N.; Svensson, B.; Williamson, G. Secretion, purification, and characterisation of barley alpha-amylase produced by heterologous gene expression in Aspergillus niger (1998), Appl. Microbiol. Biotechnol., 49, 385-392.
[Khajeh 2001] Khajeh, K.; Nemat-Gorgani, M. Comparative studies on a mesophilic and a thermophilic alpha-amylase (2001), Appl. Biochem. Biotechnol., 90, 47-55.
[Rodriguez Sanoja 2000] Rodriguez Sanoja, R.; Morlon-Guyot, J.; Jore, J.; Pintado, J.; Juge, N.; Guyot, J.P. Comparative characterization of complete and truncated forms of Lactobacillus amylovorus alpha-amylase and role of the C-terminal direct repeats in raw-starch binding (2000), Appl. Environ. Microbiol., 66, 3350-3356.
[Hagihara 2001] Hagihara, H.; Igarashi, K.; Hayashi, Y.; Endo, K.; Ikawa-Kitayama, K.; Ozaki, K.; Kawai, S.; Ito, S. Novel alpha-amylase that is highly resistant to chelating reagents and chemical oxidants from the alkaliphilic Bacillus isolate KSM-K38 (2001), Appl. Environ. Microbiol., 67, 1744-1750.
[Aquino 2003a] Aquino, A.C.; Jorge, J.A.; Terenzi, H.F.; Polizeli, M.L. Studies on a thermostable alpha-amylase from the thermophilic fungus Scytalidium thermophilum (2003), Appl. Microbiol. Biotechnol., 61, 323-328.
[Ramasubbu 2004] Ramasubbu, N.; Sundar, K.; Ragunath, C.; Rafi, M.M. Structural studies of a Phe256Trp mutant of human salivary alpha-amylase: implications for the role of a conserved water molecule in enzyme activity (2004), Arch. Biochem. Biophys., 421, 115-124.
[Fitter 2001] Fitter, J.; Herrmann, R.; Dencher, N.A.; Blume, A.; Hauss, T. Activity and stability of a thermostable alpha-amylase compared to its mesophilic homologue: mechanisms of thermal adaptation (2001), Biochemistry, 40, 10723-10731.
[Rydberg 2002] Rydberg, E.H.; Li, C.; Maurus, R.; Overall, C.M.; Brayer, G.D.; Withers, S.G. Mechanistic analyses of catalysis in human pancreatic alpha-amylase: detailed kinetic and structural studies of mutants of three conserved carboxylic acids (2002), Biochemistry, 41, 4492-4502.
[Petrova 2000] Petrova, S.D.; Ilieva, S.Z.; Bakalova, N.G.; Atev, A.P.; Bhat, M.K.; Kolev, D.N. Production and characterization of extracellular alpha-amylases from the thermophilic fungus Thermomyces lanuginosus (wild and mutant strains) (2000), Biotechnol. Lett., 22, 1619-1624.
[Aguilar 2000] Aguilar, G.; Morlon-Guyot, J.; Trejo-Aguilar, B.; Guyot, J.P. Purification and characterization of an extracellular alpha-amylase produced by Lactobacillus manihotivorans LMG 18010, an amylolytic lactic acid bacterium (2000), Enzyme Microb. Technol., 27, 406-413.
[Chang 2003] Chang, C.T.; Lo, H.F.; Chi, M.C.; Yao, C.Y.; Hsu, W.H.; Lin, L.L. Identification of essential histidine residues in a recombinant alpha-amylase of thermophilic and alkalophilic Bacillus sp. strain TS-23 (2003), Extremophiles, 7, 505-509.
[Wanderley 2004] Wanderley, K.J.; Torres, F.A.; Moraes, L.M.; Ulhoa, C.J. Biochemical characterization of alpha-amylase from the yeast Cryptococcus flavus (2004), FEMS Microbiol. Lett., 231, 165-169.
[D'Amico 2003] D'Amico, S.; Gerday, C.; Feller, G. Temperature adaptation of proteins: engineering mesophilic-like activity and stability in a cold-adapted alpha-amylase (2003), J. Mol. Biol., 332, 981-988.
[Wong 2002] Wong, D.W.S.; Batt, S.B.; Robertson, G.H. Characterization of active barley alpha-amylase 1 expressed and secreted by Saccharomyces cerevisiae (2002), J. Protein Chem., 20, 619-623.
[Deutch 2002] Deutch, C.E. Characterization of a salt-tolerant extracellular alpha-amylase from Bacillus dipsosauri (2002), Lett. Appl. Microbiol., 35, 78-84.
[Ranwala 2000] Ranwala, A.P.; Miller, W.B. Purification and characterization of an endoamylase from tulip (Tulipa gesneriana) bulbs (2000), Physiol. Plant., 109, 388-395.
[Nirmala 2003] Nirmala, M.; Muralikrishna, G. Three alpha-amylases from malted finger millet (Ragi, Eleusine coracana, Indaf-15) - purification and partial characterization (2003), Phytochemistry, 62, 21-30.
[Burhan 2003] Burhan, A.; Nisa, U.; Gokhan, C.; Omer, C.; Ashabil, A.; Osman, G. Enzymatic properties of a novel thermostable, thermophilic, alkaline and chelator-resistant amylase from an alkaliphilic Bacillus sp. isolate ANT-6 (2003), Proc. Biochem., 38, 1397-1403.
[Tull 2001] Tull, D.; Gottschalk, T.E.; Svendsen, I.; Kramhoft, B.; Phillipson, B.A.; Bisgard-Frantzen, H.; Olsen, O.; Svensson, B. Extensive N-glycosylation reduces the thermal stability of a recombinant alkalophilic Bacillus alpha-amylase produced in Pichia pastoris (2001), Protein Expr. Purif., 21, 13-23.
[Kato 2001] Kato, S.; Ishibashi, M.; Tatsuda, D.; Tokunaga, H.; Tokunaga, M. Efficient expression, purification and characterization of mouse salivary alpha-amylase secreted from methylotrophic yeast, Pichia pastoris (2001), Yeast, 18, 643-655.
[Momma 2004] Momma, M.; Fujimoto, Z. Expression, crystallization and preliminary X-ray crystallographic studies of Klebsiella pneumoniae maltohexaose-producing alpha-amylase (2004), Acta Crystallogr. Sect. D, 60, 2352-2354.
[Geoffriau 2005] Geoffriau, E.; Suel, A.; Briard, M.; Peron, J.Y.; Garay, O.J. Evolution of amylase activity in tuberous-rooted chervil (Chaerophyllum bulbosum L.) roots during storage at various temperatures (2005), Acta Hortic., 682, 1153-1157.
[Yang 2004] Yang, S.J.; Lee, H.S.; Park, C.S.; Kim, Y.R.; Moon, T.W.; Park, K.H. Enzymatic analysis of an amylolytic enzyme from the hyperthermophilic archaeon Pyrococcus furiosus reveals its novel catalytic properties as both an alpha-amylase and a cyclodextrin-hydrolyzing enzyme (2004), Appl. Environ. Microbiol., 70, 5988-5995.
[Ballschmiter 2006] Ballschmiter, M.; Fuetterer, O.; Liebl, W. Identification and characterization of a novel intracellular alkaline alpha-amylase from the hyperthermophilic bacterium Thermotoga maritima MSB8 (2006), Appl. Environ. Microbiol., 72, 2206-2211.
[Pelegrini 2006] Pelegrini, P.B.; Murad, A.M.; Grossi-de-Sa, M.F.; Mello, L.V.; Romeiro, L.A.; Noronha, E.F.; Caldas, R.A.; Franco, O.L. Structure and enzyme properties of Zabrotes subfasciatus alpha-amylase (2006), Arch. Insect Biochem. Physiol., 61, 77-86.
[Kandra 2005] Kandra, L.; Zajacz, A.; Remenyik, J.; Gyemant, G. Kinetic investigation of a new inhibitor for human salivary alpha-amylase (2005), Biochem. Biophys. Res. Commun., 334, 824-828.
[Li 2005] Li, C.; Begum, A.; Numao, S.; Park, K.H.; Withers, S.G.; Brayer, G.D. Acarbose rearrangement mechanism implied by the kinetic and structural analysis of human pancreatic alpha-amylase in complex with analogues and their elongated counterparts (2005), Biochemistry, 44, 3347-3357.
[Juge 2006] Juge, N.; Nohr, J.; Le Gal-Coeffet, M.F.; Kramhoft, B.; Furniss, C.S.; Planchot, V.; Archer, D.B.; Williamson, G.; Svensson, B. The activity of barley alpha-amylase on starch granules is enhanced by fusion of a starch binding domain from Aspergillus niger glucoamylase (2006), Biochim. Biophys. Acta, 1764, 275-284.
[Das 2004] Das, K.; Doley, R.; Mukherjee, A.K. Purification and biochemical characterization of a thermostable, alkaliphilic, extracellular alpha-amylase from Bacillus subtilis DM-03, a strain isolated from the traditional fermented food of India (2004), Biotechnol. Appl. Biochem., 40, 291-298.
[Ezeji 2005] Ezeji, T.C.; Wolf, A.; Bahl, H. Isolation, characterization, and identification of Geobacillus thermodenitrificans HRO10, an alpha-amylase and alpha-glucosidase producing thermophile (2005), Can. J. Microbiol., 51, 685-693.
[Mohamed 2004] Mohamed, M.A. Purification and characterization of alpha-amylase from the infective juveniles of the nematode Heterorhabditis bacteriophora (2004), Comp. Biochem. Physiol. B, 139, 1-9.
[Najafi 2005a] Najafi, M.F.; Kembhavi, A. One step purification and characterization of an extracellular alpha-amylase from marine Vibrio sp. (2005), Enzyme Microb. Technol., 36, 535-539.
[Mitsuiki 2005] Mitsuiki, S.; Mukae, K.; Sakai, M.; Goto, M.; Hayashida, S.; Furukawa, K. Comparative characterization of raw starch hydrolyzing a-amylases from various Bacillus strains (2005), Enzyme Microb. Technol., 37, 410-416.
[Mizuno 2004] Mizuno, M.; Tonozuka, T.; Uechi, A.; Ohtaki, A.; Ichikawa, K.; Kamitori, S.; Nishikawa, A.; Sakano, Y. The crystal structure of Thermoactinomyces vulgaris R-47 alpha-amylase II (TVA II) complexed with transglycosylated product (2004), Eur. J. Biochem., 271, 2530-2538.
[Kang 2004] Kang, H.K.; Lee, J.H.; Kim, D.; Day, D.F.; Robyt, J.F.; Park, K.H.; Moon, T.W. Cloning and expression of Lipomyces starkeyi alpha-amylase in Escherichia coli and determination of some of its properties (2004), FEMS Microbiol. Lett., 233, 53-64.
[Tsao 2004] Tsao, C.; Hsu, Y.; Chao, L.; Jiang, S. Purification and characterization of three amylases from viscera of hard clam Meretrix lusoria (2004), Fish. Sci., 70, 174-182.
[Bak-Jensen 2004] Bak-Jensen, K.S.; Andre, G.; Gottschalk, T.E.; Paes, G.; Tran, V.; Svensson, B. Tyrosine 105 and threonine 212 at outermost substrate binding subsites -6 and +4 control substrate specificity, oligosaccharide cleavage patterns, and multiple binding modes of barley alpha-amylase 1 (2004), J. Biol. Chem., 279, 10093-10102.
[Grzybowska 2004] Grzybowska, B.; Szweda, P.; Synowiecki, J. Cloning of the thermostable alpha-amylase gene from Pyrococcus woesei in Escherichia coli: isolation and some properties of the enzyme (2004), Mol. Biotechnol., 26, 101-110.
[Zhang 2005] Zhang, H.; Shen, W.B.; Zhang, W.; Xu, L.L. A rapid response of beta-amylase to nitric oxide but not gibberellin in wheat seeds during the early stage of germination (2005), Planta, 220, 708-716.
[Demirkan 2005] Demirkan, E.S.; Mikami, B.; Adachi, M.; Higasa, T.; Utsumi, S. alpha-Amylase from B. amyloliquefaciens: purification, characterization, raw starch degradation and expression in E. coli (2005), Process Biochem., 40, 2629-2636.
[Najafi 2005b] Najafi, M.F.; Deobagkar, D.; Deobagkar, D. Purification and characterization of an extracellular alpha-amylase from Bacillus subtilis AX20 (2005), Protein Expr. Purif., 41, 349-354.
[Maurus 2008] Maurus, R.; Begum, A.; Williams, L.K.; Fredriksen, J.R.; Zhang, R.; Withers, S.G.; Brayer, G.D. Alternative catalytic anions differentially modulate human alpha-amylase activity and specificity (2008), Biochemistry, 47, 3332-3344.
[Champreda 2007] Champreda, V.; Kanokratana, P.; Sriprang, R.; Tanapongpipat, S.; Eurwilaichitr, L. Purification, biochemical characterization, and gene cloning of a new extracellular thermotolerant and glucose tolerant maltooligosaccharide-forming alpha-amylase from an endophytic ascomycete Fusicoccum sp. BCC4124 (2007), Biosci. Biotechnol. Biochem., 71, 2010-2020.
[Murakami 2007] Murakami, S.; Nishimoto, H.; Toyama, Y.; Shimamoto, E.; Takenaka, S.; Kaulpiboon, J.; Prousoontorn, M.; Limpaseni, T.; Pongsawasdi, P.; Aoki, K. Purification and characterization of two alkaline, thermotolerant alpha-amylases from Bacillus halodurans 38C-2-1 and expression of the cloned gene in Escherichia coli (2007), Biosci. Biotechnol. Biochem., 71, 2393-2401.
[Wang 2006] Wang, N.; Zhang, Y.; Wang, Q.; Liu, J.; Wang, H.; Xue, Y.; Ma, Y. Gene cloning and characterization of a novel alpha-amylase from alkaliphilic Alkalimonas amylolytica (2006), Biotechnol. J., 1, 1258-1265.
[Bozonnet 2007] Bozonnet, S.; Jensen, M.T.; Nielsen, M.M.; Aghajari, N.; Jensen, M.H.; Kramhoft, B.; Willemoes, M.; Tranier, S.; Haser, R.; Svensson, B. The pair of sugar tongs site on the non-catalytic domain C of barley alpha-amylase participates in substrate binding and activity (2007), FEBS J., 274, 5055-5067.
[Cho 2007] Cho, M.H.; Park, S.E.; Lee, M.H.; Ha, S.J.; Kim, H.Y.; Kim, M.J.; Lee, S.J.; Madsen, S.M.; Park, C.S. Extracellular secretion of a maltogenic amylase from Lactobacillus gasseri ATCC33323 in Lactococcus lactis MG1363 and its application on the production of branched maltooligosaccharides (2007), J. Microbiol. Biotechnol., 17, 1521-1526.
[Gyemant 2009] Gyemant, G.; Zajacz, A.; Becsi, B.; Ragunath, C.; Ramasubbu, N.; Erdodi, F.; Batta, G.; Kandra, L. Evidence for pentagalloyl glucose binding to human salivary alpha-amylase through aromatic amino acid residues (2009), Biochim. Biophys. Acta, 1794, 291-296.
[Tarling 2008] Tarling, C.A.; Woods, K.; Zhang, R.; Brastianos, H.C.; Brayer, G.D.; Andersen, R.J.; Withers, S.G. The search for novel human pancreatic alpha-amylase inhibitors: high-throughput screening of terrestrial and marine natural product extracts (2008), ChemBioChem, 9, 433-438.
[Ueda 2008] Ueda, M.; Asano, T.; Nakazawa, M.; Miyatake, K.; Inouye, K. Purification and characterization of novel raw-starch-digesting and cold-adapted alpha-amylases from Eisenia foetida (2008), Comp. Biochem. Physiol. B, 150, 125-130.
[Nielsen 2008] Nielsen, M.M.; Seo, E.S.; Bozonnet, S.; Aghajari, N.; Robert, X.; Haser, R.; Svensson, B. Multi-site substrate binding and interplay in barley alpha-amylase 1 (2008), FEBS Lett., 582, 2567-2571.
[Syed 2009] Syed, D.G.; Agasar, D.; Pandey, A. Production and partial purification of alpha-amylase from a novel isolate Streptomyces gulbargensis (2009), J. Ind. Microbiol. Biotechnol., 36, 189-194.
[Ben Abdelmalek-Khedher 2008] Ben Abdelmalek-Khedher, I.; Urdaci, M.C.; Limam, F.; Schmitter, J.M.; Marzouki, M.N.; Bressollier, P. Purification, characterization, and partial primary sequence of a major-maltotriose-producing alpha-amylase, ScAmy43, from Sclerotinia sclerotiorum (2008), J. Microbiol. Biotechnol., 18, 1555-1563.
[Prakash 2010] Prakash, O.; Jaiswal, N. alpha-Amylase: an ideal representative of thermostable enzymes (2010), Appl. Biochem. Biotechnol., 160, 2401-2414.
[Hmidet 2010] Hmidet, N.; Maalej, H.; Haddar, A.; Nasri, M. A Novel alpha-amylase from Bacillus mojavensis A21: Purification and biochemical characterization (2010), Appl. Biochem. Biotechnol., 162, 1018-1030.
[Dheeran 2010] Dheeran, P.; Kumar, S.; Jaiswal, Y.K.; Adhikari, D.K. Characterization of hyperthermostable alpha-amylase from Geobacillus sp. IIPTN (2010), Appl. Microbiol. Biotechnol., 86, 1857-1866.
[Santa-Maria 2009] Santa-Maria, M.C.; Chou, C.J.; Yencho, G.C.; Haigler, C.H.; Thompson, W.F.; Kelly, R.M.; Sosinski, B. Plant cell calcium-rich environment enhances thermostability of recombinantly produced alpha-amylase from the hyperthermophilic bacterium Thermotoga maritima (2009), Biotechnol. Bioeng., 104, 947-956.
[de Barros 2009] de Barros, M.C.; do Nascimento Silva, R.; Ramada, M.H.; Galdino, A.S.; de Moraes, L.M.; Torres, F.A.; Ulhoa, C.J. The influence of N-glycosylation on biochemical properties of Amy1, an alpha-amylase from the yeast Cryptococcus flavus (2009), Carbohydr. Res., 344, 1682-1686.
[Liu 2010b] Liu, Y.; Shen, W.; Shi, G.Y.; Wang, Z.X. Role of the calcium-binding residues Asp231, Asp233, and Asp438 in alpha-amylase of Bacillus amyloliquefaciens as revealed by mutational analysis (2010), Curr. Microbiol., 60, 162-166.
[Asoodeh 2010] Asoodeh, A.; Chamani, J.; Lagzian, M. A novel thermostable, acidophilic alpha-amylase from a new thermophilic Bacillus sp. Ferdowsicous isolated from Ferdows hot mineral spring in Iran: Purification and biochemical characterization (2010), Int. J. Biol. Macromol., 46, 289-297.
[Yadav 2009] Yadav, J.K.; Prakash, V. Thermal stability of alpha-amylase in aqueous cosolvent systems (2009), J. Biosci., 34, 377-387.
[Lopes 2010] Lopes, K.V.; Silva, L.B.; Reis, A.P.; Oliveira, M.G.; Guedes, R.N. Modified alpha-amylase activity among insecticide-resistant and -susceptible strains of the maize weevil, Sitophilus zeamais (2010), J. Insect Physiol., 56, 1050-1057.
[Kitajima 2009] Kitajima, A.; Asatsuma, S.; Okada, H.; Hamada, Y.; Kaneko, K.; Nanjo, Y.; Kawagoe, Y.; Toyooka, K.; Matsuoka, K.; Takeuchi, M.; Nakano, A.; Mitsui, T. The rice alpha-amylase glycoprotein is targeted from the Golgi apparatus through the secretory pathway to the plastids (2009), Plant Cell, 21, 2844-2858.
[Galdino 2011] Galdino, A.S.; Silva, R.N.; Lottermann, M.T.; Alvares, A.C.; de Moraes, L.M.; Torres, F.A.; de Freitas, S.M.; Ulhoa, C.J. Biochemical and structural characterization of Amy1: an alpha-amylase from Cryptococcus flavus expressed in Saccharomyces cerevisiae (2011), Enzyme Res., 2011, 157294.
[Hostinova 2010] Hostinova, E.; Janecek, S.; Gasperik, J. Gene sequence, bioinformatics and enzymatic characterization of alpha-amylase from Saccharomycopsis fibuligera KZ (2010), Protein J., 29, 355-364.
[Koropatkin 2010] Koropatkin, N.M.; Smith, T.J. SusG: a unique cell-membrane-associated alpha-amylase from a prominent human gut symbiont targets complex starch molecules (2010), Structure, 18, 200-215.
[Dong 1997] Dong, G.; Vieille, C.; Savchenko, A.; Zeikus, J. Cloning, sequencing, and expression of the gene encoding extracellular alpha-amylase from Pyrococcus furiosus and biochemical characterization of the recombinant enzyme (1997), Appl. Environ. Microbiol., 63, 3569-3576.
[Tachibana 1996] Tachibana, Y.; Mendez Leclerre, M.; Fujiwara, S.; Takagi, M.; Imanaka, T. Cloning and expression of the alpha-amylase gene from the hyperthermophilic archaeon Pyrococcus sp. KOD 1, and characterization of the enzyme (1996), J. Ferment. Bioeng., 82, 224-232.
[Lim 2007] Lim, J.K.; Lee, H.S.; Kim, Y.J.; Bae, S.S.; Jeon, J.H.; Kang, S.G.; Lee, J.H. Critical factors to high thermostability of an alpha-amylase from hyperthermophilic archaeon Thermococcus onnurineus NA1 (2007), J. Microbiol. Biotechnol., 17, 1242-1248.
[Moshfegh 2013] Moshfegh, M.; Shahverdi, A.R.; Zarrini, G.; Faramarzi, M.A. Biochemical characterization of an extracellular polyextremophilic alpha-amylase from the halophilic archaeon Halorubrum xinjiangense (2013), Extremophiles, 17, 677-687.
[Vester 2015] Vester, J.; Glaring, M.; Stougaard, P. An exceptionally cold-adapted alpha-amylase from a metagenomic library of a cold and alkaline environment (2015), Appl. Microbiol. Biotechnol., 99, 717-727.
[Choi KH 2015] Choi KH, Cha J. Membrane-bound amylopullulanase is essential for starch metabolism of Sulfolobus acidocaldarius DSM639 (2015), Extremophiles, 19, 909-920.
[Aquino 2003b] Aquino, A.C.; Jorge, J.A.; Terenzi, H.F.; Polizeli, M.L. Studies on a thermostable alpha-amylase from the thermophilic fungus Scytalidium thermophilum (2003), Appl. Microbiol. Biotechnol., 61, 323-328 .
[Kim 2017] Kim, S.M.; Park, H.; Choi, J.I. Cloning and characterization of cold-adapted alpha-amylase from antarctic Arthrobacter agilis (2017), Appl. Biochem. Biotechnol., 181, 1048-1059 .
[Zhou 2018] Zhou, J.; Li, Z.; Zhang, H.; Wu, J.; Ye, X.; Dong, W.; Jiang, M.; Huang, Y.; Cui, Z. Novel maltogenic amylase CoMA from Corallococcus sp. strain EGB catalyzes the conversion of maltooligosaccharides and soluble starch to maltose (2018), Appl. Environ. Microbiol., 84, e00152-18 .
[Bhanja Dey 2015] Bhanja Dey, T.; Banerjee, R. Purification, biochemical characterization and application of alpha-amylase produced by Aspergillus oryzae IFO-30103 (2015), Biocatal. Agricult. Biotechnol., 4, 83-90 .
[Channale 2016] Channale, S.M.; Bhide, A.J.; Yadav, Y.; Kashyap, G.; Pawar, P.K.; Maheshwari, V.L.; Ramasamy, S.; Giri, A.P. Characterization of two coleopteran alpha-amylases and molecular insights into their differential inhibition by synthetic alpha-amylase inhibitor, acarbose (2016), Insect Biochem. Mol. Biol., 74, 1-11 .
[Sudan 2018] Sudan, S.K.; Kumar, N.; Kaur, I.; Sahni, G. Production, purification and characterization of raw starch hydrolyzing thermostable acidic alpha-amylase from hot springs, India (2018), Int. J. Biol. Macromol., 117, 831-839 .
[Zhao 2018] Zhao, L.; Wang, F.; Lu, Q.; Liu, R.; Tian, J.; Huang, Y. Study on interaction between human salivary alpha-amylase and Sorghum procyanidin tetramer binding characteristics and structural analysis (2018), Int. J. Biol. Macromol., 118, 1136-1141 .
[Wang 2019] Wang, Y.C.; Zhao, N.; Ma, J.W.; Liu, J.; Yan, Q.J.; Jiang, Z.Q. High-level expression of a novel alpha-amylase from Thermomyces dupontii in Pichia pastoris and its application in maltose syrup production (2019), Int. J. Biol. Macromol., 127, 683-692 .
[Jung 2019] Jung, J.H.; An, Y.K.; Son, S.Y.; Jeong, S.Y.; Seo, D.H.; Kim, M.K.; Park, C.S. Characterization of a novel extracellular alpha-amylase from Ruminococcus bromii ATCC 27255 with neopullulanase-like activity (2019), Int. J. Biol. Macromol., 130, 605-614 .
[Allala 2019] Allala, F.; Bouacem, K.; Boucherba, N.; Azzouz, Z.; Mechri, S.; Sahnoun, M.; Benallaoua, S.; Hacene, H.; Jaouadi, B.; Bouanane-Darenfed, A. Purification, biochemical, and molecular characterization of a novel extracellular thermostable and alkaline alpha-amylase from Tepidimonas fonticaldi strain HB23 (2019), Int. J. Biol. Macromol., 132, 558-574 .
[Homaei 2016] Homaei, A.; Ghanbarzadeh, M.; Monsef, F. Biochemical features and kinetic properties of alpha-amylases from marine organisms (2016), Int. J. Biol. Macromol., 83, 306-314 .
[Santorelli 2016] Santorelli, M.; Maurelli, L.; Pocsfalvi, G.; Fiume, I.; Squillaci, G.; La Cara, F.; Del Monaco, G.; Morana, A. Isolation and characterisation of a novel alpha-amylase from the extreme haloarchaeon Haloterrigena turkmenica (2016), Int. J. Biol. Macromol., 92, 174-184 .
[Lee 2016] Lee, H.W.; Jeon, H.Y.; Choi, H.J.; Kim, N.R.; Choung, W.J.; Koo, Y.S.; Ko, D.S.; You, S.; Shim, J.H. Characterization and application of BiLA, a psychrophilic alpha-amylase from Bifidobacterium longum (2016), J. Agric. Food Chem., 64, 2709-2718 .
[Parashar 2016] Parashar, D.; Satyanarayana, T. A chimeric alpha-amylase engineered from Bacillus acidicola and Geobacillus thermoleovorans with improved thermostability and catalytic efficiency (2016), J. Ind. Microbiol. Biotechnol., 43, 473-484 .
[Shukla 2015] Shukla, R.; Singh, S. Characteristics and thermodynamics of alpha-amylase from thermophilic actinobacterium, Laceyella sacchari TSI-2 (2015), Process Biochem., 50, 2128-2136 .
[Jiang 2015] Jiang, T.; Cai, M.; Huang, M.; He, H.; Lu, J.; Zhou, X.; Zhang, Y. Characterization of a thermostable raw-starch hydrolyzing alpha-amylase from deep-sea thermophile Geobacillus sp. (2015), Protein Expr. Purif., 114, 15-22 .
[Xu 2018] Xu, Q.; Cao, Y.; Li, X.; Liu, L.; Qin, S.; Wang, Y.; Cao, Y.; Xu, H.; Qiao, D. Purification and characterization of a novel intracellular alpha-amylase with a wide variety of substrates hydrolysis and transglycosylation activity from Paenibacillus sp. SSG-1 (2018), Protein Expr. Purif., 144, 62-70 .